One subsystem of Escherichia coli str. B substr. BL21(DE3) (BioModels MODEL2408040002), a genome-scale metabolic model of Escherichia coli: 33 reactions and 38 genes.
The model assigns no subsystems; reactions are grouped by the KEGG pathway of their KEGG reaction, so a group may be only a fragment of its pathway.

1. Adenosylmethionine decarboxylase, EC 4.1.1.50
   S-Adenosyl-L-methionine + H+ → S-Adenosylmethioninamine + CO2  (cytosol)
   Genes: speD

2. Spermidine synthase, EC 2.5.1.16
   S-Adenosylmethioninamine + Putrescine → 5-Methylthioadenosine + H+ + Spermidine  (cytosol)
   Genes: speE

3. Acetylornithine deacetylase, EC 3.5.1.14, 3.5.1.16
   N2-Acetyl-L-ornithine + H2O → Acetate + Ornithine  (cytosol)
   Genes: argE

4. Ornithine carbamoyltransferase, EC 2.1.3.3
   Carbamoyl phosphate + Ornithine ⇌ L-Citrulline + H+ + Phosphate  (cytosol)
   Genes: argI

5. Argininosuccinate synthase, EC 6.3.4.5
   L-Aspartate + ATP + L-Citrulline → AMP + N(omega)-(L-Arginino)succinate + H+ + Diphosphate  (cytosol)
   Genes: argG

6. Argininosuccinate lyase, EC 4.3.2.1
   N(omega)-(L-Arginino)succinate ⇌ L-Arginine + Fumarate  (cytosol)
   Genes: argH

7. Arginine decarboxylase, EC 4.1.1.19
   L-Arginine + H+ → Agmatine + CO2  (cytosol)
   Genes: adiA

8. Agmatinase, EC 3.5.3.11
   Agmatine + H2O → Putrescine + Urea  (cytosol)
   Genes: speB

9. Putrescine Transaminase, EC 2.6.1.29, 2.6.1.82
   2-Oxoglutarate + Putrescine → 4-Aminobutanal + L-Glutamate  (cytosol)
   Genes: patA

10. Aminobutyraldehyde dehydrogenase, EC 1.2.1.-, 1.2.1.19, 1.2.1.3
   4-Aminobutanal + H2O + NAD+ → 4-Aminobutanoate + 2 H+ + NADH  (cytosol)
   Genes: patD

11. Glutamate 5-kinase, EC 2.7.2.11
   ATP + L-Glutamate → ADP + L-Glutamate 5-phosphate  (cytosol)
   Genes: proB

12. Glutamate-5-semialdehyde dehydrogenase, EC 1.2.1.41
   L-Glutamate 5-phosphate + H+ + NADPH → L-Glutamate 5-semialdehyde + NADP+ + Phosphate  (cytosol)
   Genes: proA

13. L-glutamate 5-semialdehyde dehydratase (spontaneous)
   L-Glutamate 5-semialdehyde → 1-Pyrroline-5-carboxylate + H2O + H+  (cytosol)
   Genes: none (spontaneous)

14. 1-pyrroline-5-carboxylate dehydrogenase, EC 1.2.1.88, 1.5.1.12
   1-Pyrroline-5-carboxylate + 2 H2O + NAD+ → L-Glutamate + H+ + NADH  (cytosol)
   Genes: putA

15. Acetylornithine transaminase, EC 2.6.1.11
   N2-Acetyl-L-ornithine + 2-Oxoglutarate ⇌ N-Acetyl-L-glutamate 5-semialdehyde + L-Glutamate  (cytosol)
   Genes: gabT or astC or argD or puuE

16. N-acetyl-g-glutamyl-phosphate reductase, EC 1.2.1.38
   N-Acetyl-L-glutamate 5-semialdehyde + NADP+ + Phosphate ⇌ N-Acetyl-L-glutamyl 5-phosphate + H+ + NADPH  (cytosol)
   Genes: argC

17. Glutamate dehydrogenase (NADP), EC 1.4.1.13, 1.4.1.3, 1.4.1.4
   L-Glutamate + H2O + NADP+ ⇌ 2-Oxoglutarate + H+ + NADPH + Ammonium  (cytosol)
   Genes: gdhA or (gltD and gltB)

18. Succinylornithine transaminase, EC 2.6.1.81
   2-Oxoglutarate + N2-Succinyl-L-ornithine → L-Glutamate + N2-Succinyl-L-glutamate 5-semialdehyde  (cytosol)
   Genes: astC

19. N-acetylglutamate synthase, EC 2.3.1.1
   Acetyl-CoA + L-Glutamate → N-Acetyl-L-glutamate + CoA + H+  (cytosol)
   Genes: argA

20. Acetylglutamate kinase, EC 2.7.2.8
   N-Acetyl-L-glutamate + ATP → N-Acetyl-L-glutamyl 5-phosphate + ADP  (cytosol)
   Genes: argB

21. Glutamine synthetase, EC 6.3.1.2
   ATP + L-Glutamate + Ammonium → ADP + L-Glutamine + H+ + Phosphate  (cytosol)
   Genes: glnA

22. Glutaminase, EC 1.4.1.13, 1.4.7.1, 3.5.1.2, 3.5.1.38, 4.3.3.6, 6.3.4.2, 6.3.5.2, 6.3.5.4, 6.3.5.5
   L-Glutamine + H2O → L-Glutamate + Ammonium  (cytosol)
   Genes: glsA or glsB

23. Succinylglutamic semialdehyde dehydrogenase, EC 1.2.1.71
   H2O + NAD+ + N2-Succinyl-L-glutamate 5-semialdehyde → 2 H+ + NADH + N2-Succinyl-L-glutamate  (cytosol)
   Genes: astD

24. Succinylglutamate desuccinylase, EC 3.5.1.96
   H2O + N2-Succinyl-L-glutamate → L-Glutamate + Succinate  (cytosol)
   Genes: astE

25. Pyrroline-5-carboxylate reductase, EC 1.5.1.2
   1-Pyrroline-5-carboxylate + 2 H+ + NADPH → NADP+ + L-Proline  (cytosol)
   Genes: proC

26. Arginine succinyltransferase, EC 2.3.1.109
   L-Arginine + Succinyl-CoA → CoA + H+ + N2-Succinyl-L-arginine  (cytosol)
   Genes: astA

27. Succinylarginine dihydrolase, EC 3.5.3.23
   2 H2O + 2 H+ + N2-Succinyl-L-arginine → CO2 + 2 Ammonium + N2-Succinyl-L-ornithine  (cytosol)
   Genes: astB

28. Ornithine Decarboxylase, EC 4.1.1.17
   H+ + Ornithine → CO2 + Putrescine  (cytosol)
   Genes: speC or speF

29. Carbamate kinase, EC 2.7.2.2
   ATP + CO2 + Ammonium ⇌ ADP + Carbamoyl phosphate + 2 H+  (cytosol)
   Genes: ybcF

30. Gamma-glutamyl-gamma aminobutyric acid dehydrogenase, EC 1.2.1.-
   Gamma-glutamyl-gamma-butyraldehyde + H2O + NADP+ ⇌ Gamma-glutamyl-gamma aminobutyric acid + 2 H+ + NADPH  (cytosol)
   Genes: puuC

31. Gamma-glutamyl-gamma-aminobutyric acid hydrolase, EC 3.5.1.94
   Gamma-glutamyl-gamma aminobutyric acid + H2O → 4-Aminobutanoate + L-Glutamate  (cytosol)
   Genes: puuD

32. Glutaminase, EC 1.4.1.13, 1.4.7.1, 3.5.1.2, 3.5.1.38, 4.3.3.6, 6.3.4.2, 6.3.5.2, 6.3.5.4, 6.3.5.5
   L-Glutamine + H2O → L-Glutamate + Ammonium  (periplasm)
   Genes: ansB

33. Arginine decarboxylase, EC 4.1.1.19
   L-Arginine + H+ → Agmatine + CO2  (periplasm)
   Genes: speA

Genes: proA, patA, speD, speB, adiA, argG, argC, speE, astA, astE, argE, putA, ybcF, argH, proB, proC, glsA, glsB, argI, astC, astD, gabT, argD, puuE, puuC, puuD, ansB, speA, argB, gdhA, gltD, gltB, patD, astB, argA, glnA, speC, speF

Subsystem: Arginine and proline metabolism